N(6),N(6)-dimethyl-L-lysyl-[protein] (cpd42558) in ModelSEED biochemistry

Formed in:
- S-Adenosyl-L-methionine + N(6)-methyl-L-lysyl-[protein] <=> S-Adenosyl-homocysteine + H+ + N(6),N(6)-dimethyl-L-lysyl-[protein] (rxn53654)
- O2 + 2-Oxoglutarate + N(6),N(6),N(6)-trimethyl-L-lysyl-[protein] <=> CO2 + Succinate + Formaldehyde + N(6),N(6)-dimethyl-L-lysyl-[protein] (rxn55161)
Consumed in:
- H2O + Sulfur-Acceptors + N(6),N(6)-dimethyl-L-lysyl-[protein] <=> Formaldehyde + Donor-H2 + N(6)-methyl-L-lysyl-[protein] (rxn50189)
- S-Adenosyl-L-methionine + N(6),N(6)-dimethyl-L-lysyl-[protein] <=> S-Adenosyl-homocysteine + H+ + N(6),N(6),N(6)-trimethyl-L-lysyl-[protein] (rxn53655)
- O2 + 2-Oxoglutarate + N(6),N(6)-dimethyl-L-lysyl-[protein] <=> CO2 + Succinate + Formaldehyde + N(6)-methyl-L-lysyl-[protein] (rxn55160)